Automatic matches of the figure's words to Homo sapiens gene names (unchecked): PER3, SPAG5, PRP4K, PAK1, HMGA1, GRK5, MB, CCNG1, MDM4, SMG1, NEK2, IRAK1, CPP, SLC6A6, AR, LIMK2, EEF1E1, PBK, FEN1, TP53, DDX17, TAF1A, UBE3A, SON, CCNG2, NCAPH, UBQLN1, MSH3

Caption: Network of differentially expressed genes in HMGA1 transgenics at 12 months (parametric approach). Using 715 differentially expressed genes as the focus gene set, identified by a parametric approach and IPA, the highest-scoring network was DNA Replication, Recombination and Repair, Cancer, and Cell Cycle (score = 48). Colors, arrows, lines and abbreviations are described under Figure 1.
Paper: HMGA1 drives stem cell, inflammatory pathway, and cell cycle progression genes during lymphoid tumorigenesis. Andrew Schuldenfrei, et al. BMC Genomics. 2011;12:549-549. PMC3245506, F5
Pathway figure: Network of differentially expressed genes in HMGA1 transgenics at 12 months (parametric approach)
